Reactions and enzymes of one metabolic pathway
- linoleate isomerase (EC 5.2.1.5): 9-cis,12-cis-octadecadienoate = 9-cis,11-trans-octadecadienoate
   note: natural substrates
   ids: KEGG R03627; MetaCyc LINOLEATE-ISOMERASE-RXN; SABIO-RK 3409; BRENDA BR214
-  (EC 3.3.2); soluble epoxide hydrolase (EC 3.3.2.10) [Homo sapiens EPHX3, EPHX2; Mus musculus Ephx3, Ephx2; Saccharomyces cerevisiae S288C LAP2; Arabidopsis thaliana LKHA4]: (9Z)-12,13-epoxyoctadecenoic acid + H2O = (9Z)-12,13-dihydroxyoctadecenoic acid
   note: natural substrates
   ids: KEGG R07121; MetaCyc RXN-12134; SABIO-RK 7624; BRENDA BS449106
- acyl-CoA 6-desaturase (EC 1.14.19.3) [Homo sapiens FADS2; Mus musculus Fads2]: linoleic acid + AH2 + O2 = gamma-linolenic acid + A + H2O
   note: natural substrates, generic
   ids: KEGG R07063; BRENDA BS370241
- acyl-lipid DELTA12-acetylenase (EC 1.14.19.39): Linoleate + 2 Ferrocytochrome b5 + Oxygen + 2 H+ <=> Crepenynate + 2 Ferricytochrome b5 + 2 H2O
   note: natural substrates, protein
   ids: KEGG R05740
-  (EC 1.14.14); unspecific monooxygenase (EC 1.14.14.1) [Homo sapiens CYP1A1, CYP1A2, CYP1B1, CYP26C1, CYP2A7, CYP2A13, CYP2C8, CYP2C9, CYP2C18, CYP2C19, CYP2D7, CYP2E1; Mus musculus Cyp1a1, Cyp1a2, Cyp1b1, Cyp2c37, Cyp2c38, Cyp2c39, Cyp2c54, Cyp2c55, Cyp26c1, Cyp2a4, Cyp2a5, Cyp2a12; Arabidopsis thaliana CYP86A2, CYP86A4, CYP86A7, CYP86A8; Bacillus subtilis subsp. subtilis str. 168 cypB, cypD]: Linoleate + Oxygen + NADPH + H+ <=> 9(10)-EpOME + NADP+ + H2O
   note: CYP1A2, CYP2C2/8/9/19, CYP2J2/3/5/9, CYP2E1, CYP3A4; natural substrates
   ids: KEGG R07055
-  (EC 1.14.14); unspecific monooxygenase (EC 1.14.14.1) [Homo sapiens CYP1A1, CYP1A2, CYP1B1, CYP26C1, CYP2A7, CYP2A13, CYP2C8, CYP2C9, CYP2C18, CYP2C19, CYP2D7, CYP2E1; Mus musculus Cyp1a1, Cyp1a2, Cyp1b1, Cyp2c37, Cyp2c38, Cyp2c39, Cyp2c54, Cyp2c55, Cyp26c1, Cyp2a4, Cyp2a5, Cyp2a12; Arabidopsis thaliana CYP86A2, CYP86A4, CYP86A7, CYP86A8; Bacillus subtilis subsp. subtilis str. 168 cypB, cypD]: Linoleate + Oxygen + NADPH + H+ <=> 12(13)-EpOME + NADP+ + H2O
   note: CYP1A2, CYP2C2/8/9/19, CYP2J2/3/5/9, CYP2E1, CYP3A4; natural substrates
   ids: KEGG R07056
-  (EC 1.1.1): 13(S)-HODE + NAD+ <=> 13-OxoODE + NADH + H+
   note: natural substrates
   ids: KEGG R07058
- phospholipase A2 (EC 3.1.1.4) [Homo sapiens ABHD3, PLA2G1B, PLA2G4A, PLA2G4B, PLA2G4C, PLA2G4D, PLA2G4E, PLA2G4F, PLA2G3, PLA2G5, PLA2G2A, PLA2G2D; Mus musculus Abhd3, Pla2g1b, Pla2g4a, Pla2g4b, Pla2g4c, Pla2g4d, Pla2g4e, Pla2g4f, Pla2g3, Pla2g5, Pla2g2a, Pla2g2c; Saccharomyces cerevisiae S288C LPL1; Escherichia coli K-12 pldA; Arabidopsis thaliana PLA2-ALPHA, PLA2-BETA, PLA2-GAMMA, PLA2-DELTA]: Phosphatidylcholine + H2O <=> 1-Acyl-sn-glycero-3-phosphocholine + Linoleate
   note: natural substrates
   ids: KEGG R07064
-  (EC 3.3.2); soluble epoxide hydrolase (EC 3.3.2.10) [Homo sapiens EPHX3, EPHX2; Mus musculus Ephx3, Ephx2; Saccharomyces cerevisiae S288C LAP2; Arabidopsis thaliana LKHA4]: 9(10)-EpOME + H2O <=> 9,10-DHOME
   note: natural substrates
   ids: KEGG R07122; MetaCyc RXN-22220; SABIO-RK 7625; BRENDA BS403005,BS405713,BS432081
- linoleate 11-lipoxygenase (EC 1.13.11.45): linoleate + O2 = (9Z,12Z)-(11S)-11-hydroperoxyoctadeca-9,12-dienoate
   note: natural substrates
   ids: KEGG R05718; MetaCyc 1.13.11.45-RXN; SABIO-RK 5312; BRENDA BR29128
- linoleate 13S-lipoxygenase (EC 1.13.11.12) [Homo sapiens ALOX15; Mus musculus Alox15; Arabidopsis thaliana LOX2, LOX3, LOX4, LOX6]; arachidonate 12-lipoxygenase (EC 1.13.11.31) [Homo sapiens ALOX12, ALOX15; Mus musculus Alox12, Alox15, Alox12e]; arachidonate 15-lipoxygenase (EC 1.13.11.33) [Homo sapiens ALOX12, ALOX15, ALOX15B; Mus musculus Alox12, Alox15]; arachidonate 5-lipoxygenase (EC 1.13.11.34) [Homo sapiens ALOX5; Mus musculus Alox5]: linoleate + O2 = (9Z,11E,13S)-13-hydroperoxyoctadeca-9,11-dienoate
   note: natural substrates
   ids: KEGG R03626; MetaCyc LIPOXYGENASE-RXN; SABIO-RK 3408; BRENDA BR37113
- linoleate 9S-lipoxygenase (EC 1.13.11.58) [Mus musculus Alox8; Arabidopsis thaliana LOX1, LOX5]; linoleate 9/13-lipoxygenase (EC 1.13.11.B6): linoleate + O2 = (9S,10E,12Z)-9-hydroperoxy-10,12-octadecadienoate
   note: natural substrates
   ids: KEGG R07057; MetaCyc RXN-8495; BRENDA BR49245
- linoleate 8R-lipoxygenase (EC 1.13.11.60): linoleate + O2 = (8R,9Z,12Z)-8-hydroperoxyoctadeca-9,12-dienoate
   note: sequential reaction (see R07062); natural substrates
   ids: KEGG R07061; MetaCyc RXN-12756; SABIO-RK 7565; BRENDA BR49860
- 9,12-octadecadienoate 8-hydroperoxide 8S-isomerase (EC 5.4.4.6): (8R,9Z,12Z)-8-hydroperoxyoctadeca-9,12-dienoate = (7S,8S,9Z,12Z)-7,8-dihydroxyoctadeca-9,12-dienoate
   note: sequential reaction (see R07061); natural substrates
   ids: KEGG R07062; MetaCyc RXN-12758; BRENDA BR49959
Gene names in square brackets are Swiss-Prot proteins with that EC number.

Pathway: Linoleic acid metabolism (KEGG pathway; reactions matched in BKMS-react)